MRN1 (SGD:S000006105)
Organism: Saccharomyces cerevisiae S288C
Type: Gene Ontology causal activity model

Annotated activities:
- MRN1 has mRNA binding [high throughput direct assay: PMID 23222640]
- MRN1 acts in chromatin remodeling [genetic interaction: PMID 23028530]
- MRN1 acts in mRNA splicing, via spliceosome [genetic interaction: PMID 23028530]
Other statements:
- MRN1 (located in P-body) [direct assay: PMID 23222640]
- MRN1 (located in cytoplasm) [direct assay: PMID 23028530]
- MRN1 (located in cytoplasmic stress granule) [high throughput direct assay: PMID 26777405]
- MRN1 (located in nucleus) [direct assay: PMID 23028530]